MNXR167144: reaction in the MetaNetX namespace

Reaction: a 1-O-(1Z-alkenyl)-sn-glycero-3-phosphoethanolamine + a carboxylate = a 1-O-(1Z-alkenyl)-2-acyl-sn-glycero-3-phosphoethanolamine + H2O
Not balanced or not checked.

The same reaction in each source database:
- Rhea 36195: a 1-O-(1Z-alkenyl)-2-acyl-sn-glycero-3-phosphoethanolamine + H2O = a 1-O-(1Z-alkenyl)-sn-glycero-3-phosphoethanolamine + a carboxylate + H(+)
